LINC01907 (Homo sapiens): relations recorded in Comparative Toxicogenomics Database

LINC01907 is affected by S-(1,2-dichlorovinyl)-L-cysteine [PMID 35811015]; bisphenol A [PMID 31601247]; lipopolysaccharide [PMID 35811015]; methylisothiazolinone [PMID 31629900].